OR5M9 (olfactory receptor, family 5, subfamily M, member 9)
Signalling relations curated in SPIKE. Organism: Homo sapiens.

Member of: Olfactory receptors-F5 (family)